Reaction: D-glucosamine 1-phosphate 1,6-phosphomutase
KEGG reaction R02060
Also called: D-glucosamine 1,6-phosphomutase

Equation:
alpha-D-Glucosamine 1-phosphate <=> D-Glucosamine 6-phosphate

Compounds:
  D-Glucosamine 6-phosphate (C00352, C6H14NO8P)
  alpha-D-Glucosamine 1-phosphate (C06156, C6H14NO8P)

Substrate-product pairs:
  D-Glucosamine 6-phosphate / alpha-D-Glucosamine 1-phosphate (RC00408)

Pathways:
  Amino sugar and nucleotide sugar metabolism (map00520)
  Metabolic pathways (map01100)
  Biosynthesis of nucleotide sugars (map01250)

Modules:
  UDP-N-acetyl-D-glucosamine biosynthesis, prokaryotes, glucose => UDP-GlcNAc (M00909)

Enzymes:
  phosphoglucosamine mutase (EC 5.4.2.10)

Orthologs:
  phosphoglucosamine mutase (glmM, K03431): E. coli glmM
  phosphogalactosamine/phosphoglucosamine mutase (K28126)

Comment:
  intermediate (alpha-D-glucosamine 1,6-bisphosphate)

Cross-references:
  RHEA: 23427
